EC 2.4.1.73: lipopolysaccharide glucosyltransferase II

Class: Transferases (EC 2.-.-.-) > Glycosyltransferases (EC 2.4.-.-) > Hexosyltransferases (EC 2.4.1.-)
Reaction catalysed:
- UDP-glucose + lipopolysaccharide = UDP + alpha-D-glucosyl-lipopolysaccharide
Comments:
- Transfers glucosyl residues to the D-galactosyl-D-glucosyl side-chains in the partially completed core of lipopolysaccharide (cf. EC 2.4.1.44, EC 2.4.1.56 and EC 2.4.1.58).
Cofactors recorded on its proteins: Mg(2+) (1)
Pathways recorded on its proteins:
- Bacterial outer membrane biogenesis; LPS core biosynthesis (1)

Swiss-Prot proteins (1 in 1 organisms):
- Escherichia coli (strain K12): waaO (P27128)
